Regulated entity: COL9A2
Type: protein
Organism: Homo sapiens
Identifier: Q14055
Protein name: Collagen alpha-2(IX) chain

Curated causal relations that act on it:
- SOX9 (Transcription factor SOX-9) increases the expression of COL9A2 by transcriptional regulation (indirect).
  Evidence (PMID 10980415; Homo sapiens): Since Sox9 also contains a potent transcription activation domain, it is a typical transcription factor. Sox9 which binds and activates this enhancer element, is required for chondrocyte differentiation and for expression of a series of chondrocyte-specific marker genes including Col2a1, Col9a2, Col11a2 and Aggrecan.